References for The Human Simplex Virus-1 gM protein (HSV-gM) Family (TC 9.B.212)

Striebinger, H., C. Funk, V. Raschbichler, and S.M. Bailer. (2016). Subcellular Trafficking and Functional Relationship of the HSV-1 Glycoproteins N and M. Viruses 8: 83.
Striebinger, H., J. Zhang, M. Ott, C. Funk, K. Radtke, J. Duron, Z. Ruzsics, J. Haas, R. Lippé, and S.M. Bailer. (2015). Subcellular trafficking and functional importance of herpes simplex virus type 1 glycoprotein M domains. J Gen Virol 96: 3313-3325.